Reaction: a peptidyl-aminoacyl-[tRNA] + an uncharged tRNA = a peptidyl-[tRNA] + a charged tRNA
Not balanced or not checked.
Compounds:
- a peptidyl-aminoacyl-[tRNA] (MNXM20386; metacycM:Peptidyl-AminoAcyl-tRNAs)
- an uncharged tRNA (MNXM7850; metacycM:tRNAs), C28H34N11O21P3*, charge -3, SMILES [*]OP(=O)([O-])OC[C@H]1O[C@@H](N2C=CC(N)=NC2=O)[C@H](O)[C@@H]1OP(=O)([O-])OC[C@H]1O[C@@H](N2C=CC(N)=NC2=O)[C@H](O)[C@@H]1OP(=O)([O-])OC[C@H]1O[C@@H](N2C=NC3=C(N)N=CN=C32)[C@H](O)[C@@H]1O
- a peptidyl-[tRNA] (MNXM20392; metacycM:Peptidyl-tRNAs)
- a charged tRNA (MNXM735613; metacycM:Charged-tRNAs), C30H37N12O22P3*2, charge -2, SMILES [*]OP(=O)([O-])OC[C@H]1O[C@@H](N2C=CC(N)=NC2=O)[C@H](O)[C@@H]1OP(=O)([O-])OC[C@H]1O[C@@H](N2C=CC(N)=NC2=O)[C@H](O)[C@@H]1OP(=O)([O-])OC[C@H]1O[C@@H](N2C=NC3=C(N)N=CN=C32)[C@H](OC(=O)C([*])[NH3+])[C@@H]1O

The same reaction in each source database:
- MetaCyc: a peptidyl-[tRNA] + a charged tRNA => a peptidyl-aminoacyl-[tRNA] + an uncharged tRNA

Names: peptidyltransferase
EC numbers: 2.3.2.12 (peptidyltransferase)
Source identifiers: MetaCyc PEPTIDYLTRANSFERASE-RXN
MetaNetX MNXR116115
